colanic acid building blocks biosynthesis

Organism: Escherichia coli K-12 MG1655
Source: EcoCyc 27.1

Steps:
[UDP-α-D-glucose biosynthesis]
1. D-glucopyranose 6-phosphate <=> α-D-glucopyranose 1-phosphate (EC 5.4.2.2; PHOSPHOGLUCMUT-RXN)
   enzyme: phosphoglucomutase, encoded by pgm (b0688); cofactors: Mg2+; activated by L-cysteine, α-glucose 1,6-bisphosphate; inhibited by GTP (noncompetitive), coenzyme A (noncompetitive), dTDP (noncompetitive), α-glucose 1,6-bisphosphate (competitive), Cu+, Fe2+, p-chloromercuribenzoate, Be2+, acetyl-CoA (noncompetitive), α-D-glucopyranose 1-phosphate (competitive), Mn2+, Al3+; Km α-D-glucopyranose 1-phosphate 60 µM; evidence: experimental, PMID 14216423, 4563765. Note: The enzyme is dependent on the presence of α-D-glucose 1,6-bisphosphate for activity [PMID 14216423].
2. H+ + α-D-glucopyranose 1-phosphate + UTP <=> UDP-α-D-glucose + diphosphate (EC 2.7.7.64, 2.7.7.9; GLUC1PURIDYLTRANS-RXN)
   enzyme: UTP—glucose-1-phosphate uridylyltransferase, encoded by galU (b1236); cofactors: Mg2+; Km diphosphate 130 µM, UTP 70 µM, α-D-glucopyranose 1-phosphate 12 µM, UDP-α-D-glucose 710 µM, diphosphate 530 µM, UTP 230 µM, α-D-glucopyranose 1-phosphate 150 µM, α-D-glucopyranose 1-phosphate 10 µM, UTP 29 µM, α-D-glucopyranose 1-phosphate 48 µM; evidence: experimental, PMID 8169209, 13895791, 4284510, 7961613, 15113697, 26617591. Note: In vitro, the reaction is reversible with an equilibrium constant of 5.0, i.e. degradation of UDP-glucose is favored [PMID 4284510]. However, the concentration of pyrophosphate in vivo is low, and thus the reaction proceeds in the direction of UDP-glucose formation.
[UDP-α-D-glucuronate biosynthesis (from UDP-glucose)]
3. UDP-α-D-glucose + H2O + 2 NAD+ => 3 H+ + 2 NADH + UDP-α-D-glucuronate (EC 1.1.1.22; UGD-RXN)
   enzyme: UDP-glucose 6-dehydrogenase, encoded by ugd (b2028); activated by NADH; Km NAD+ 50 µM, NAD+ 620 µM, UDP-α-D-glucose 1000 µM; evidence: experimental, PMID 4568129, 12851388. Note: Four different nucleotide sugars are required for the production of the E. coli colanic acid repeat unit (the E-unit). UDP-glucose 6-dehydrogenase catalyzes the synthesis of one of them, UDP-glucuronate. [PMID 8759852]
[UDP-α-D-galactose biosynthesis]
4. UDP-α-D-glucose <=> UDP-α-D-galactose (EC 5.1.3.2; UDPGLUCEPIM-RXN)
   enzyme: UDP-glucose 4-epimerase, encoded by galE (b0759); cofactors: NAD+; inhibited by uridine-5'-diphosphate chloroacetol, P1-uridyl-P2-methyl diphosphate, 8-anilinonaphthalenesulfonate (competitive), p-(bromoacetamido)phenyl uridyl pyrophosphate (irreversible), UDP-6-deoxy-α-D-galactose (competitive), uridine-5'-diphosphate bromoacetol, P1-uridyl-P2-phenyl diphosphate (competitive), UMP (competitive); Km UDP-α-D-galactose 255 µM, UDP-α-D-galactose 140 µM, UDP-α-D-galactose 180 µM, UDP-α-D-galactose 200 µM, UDP-α-D-galactose 225 µM, UDP-α-D-galactose 160 µM; kcat UDP-α-D-galactose 750 /s, UDP-α-D-galactose 500 /s, UDP-α-D-galactose 760 /s, UDP-α-D-galactose 960 /s; evidence: experimental, PMID 4345584, 13914787, 14235524, 4941982, 4578944, 4346959, 1100620, 779771, 202302, 210796, 229891, 391265, 3277958, 2659075, 2186813, 1821806, 8241177, 7989316, 11380265. Note: The equilibrium ratio of UDP-glucose to UDP-galactose is approximately 3.5 [PMID 14235524].  The enzyme has low 4-epimerase activity with some monosaccharide substrates [PMID 20717852].
[GDP-mannose biosynthesis]
5. α-D-glucose 6-phosphate <=> β-D-fructofuranose 6-phosphate (EC 5.3.1.9; PGLUCISOM-RXN)
   enzyme: glucose-6-phosphate isomerase, encoded by pgi (b4025); inhibited by D-gluconate 6-phosphate, phosphoenolpyruvate (competitive); Km β-D-fructofuranose 6-phosphate 200 µM, β-D-fructofuranose 6-phosphate 78 µM, α-D-glucose 6-phosphate 1018 µM; evidence: experimental, PMID 5328748, 1097391, 368027, 17239859, 17307338, 7004378. Note: The equilibrium constant for the reaction is 0.30 [PMID 17239859].  The data from [PMID 7004378] are for E. coli K 10.  Early work suggested that low cellular pH inhibits the phosphoglucose isomerase reaction [PMID 14249126].
   enzyme: glucose-6-phosphate isomerase, encoded by kduI (b2843); evidence: experimental, PMID 32179131. Note: The equilibrium constant ([F6P]eq/[G6P]eq) is 0.32 [PMID 32179131].
6. β-D-fructofuranose 6-phosphate <=> D-mannopyranose 6-phosphate (EC 5.3.1.8; MANNPISOM-RXN)
   enzyme: mannose-6-phosphate isomerase, encoded by manA (b1613); cofactors: Zn2+; inhibited by 5-phospho-D-arabinonohydroxamate (competitive); Km β-D-fructofuranose 6-phosphate 150 µM, D-mannopyranose 6-phosphate 1210 µM; evidence: experimental, PMID 5335965, 4862193. Note: An average Keq = 1.10 was calculated for E. coli mannose-6-phosphate isomerase (phosphomannose isomerase) indicating that both directions are thermodynamically equal.   The enzyme used by, [PMID 16131071] and [PMID 21058398] was a commercial preparation. The E. coli strain it was derived from was not identified.  Substrate inhibition was observed at fructose-6-phosphate concentrations greater than 0.5 mM.
7. D-mannopyranose 6-phosphate <=> α-D-mannose 1-phosphate (EC 5.4.2.8; PHOSMANMUT-RXN)
   enzyme: phosphomannomutase, encoded by cpsG (b2048); evidence: experimental, PMID 12514000. Note: The Kcat/Km was 130 min^-1 μM^-1 for mannose-1-phosphate. There was no activity with glucose-1-phosphate.
8. H+ + α-D-mannose 1-phosphate + GTP => GDP-α-D-mannose + diphosphate (EC 2.7.7.13; 2.7.7.13-RXN)
   enzyme: mannose-1-phosphate guanylyltransferase, encoded by cpsB (b2049); Km GDP-α-D-mannose 50 µM; evidence: experimental, PMID 4908790
[GDP-L-fucose biosynthesis I (from GDP-D-mannose)]
9. GDP-α-D-mannose => H2O + GDP-4-dehydro-6-deoxy-α-D-mannose (EC 4.2.1.47; GDPMANDEHYDRA-RXN)
   enzyme: GDP-mannose 4,6-dehydratase, encoded by gmd (b2053); cofactors: NADP+; activated by Mg2+, Ca2+; inhibited by p-chloromercuriphenylsulfonate, GDP-β-L-fucose (competitive), GDP-α-D-glucose; Km GDP-α-D-mannose 280 µM, GDP-α-D-mannose 222 µM, GDP-α-D-mannose 260 µM, GDP-α-D-mannose 550 µM, GDP-α-D-mannose 220 µM; kcat GDP-α-D-mannose 5 /s; evidence: experimental, PMID 9257704. Note: The enzyme from E. coli 0111-B4 was inhibited by p-chloromercuriphenylsulfonate. The GDP-4-dehydro-6-deoxy-D-mannose product of the reaction is unstable [PMID 14299611].
10. GDP-4-dehydro-6-deoxy-α-D-mannose => GDP-4-dehydro-6-L-deoxygalactose (EC 5; FCLEPIM-RXN)
   part of the overall reaction H+ + NADPH + GDP-4-dehydro-6-deoxy-α-D-mannose => GDP-β-L-fucose + NADP+
   enzyme: GDP-L-fucose synthase, encoded by fcl (b2052); inhibited by GDP-β-L-fucose (competitive), GDP (competitive), NADP+ (competitive); Km NADPH 9 µM, GDP-4-dehydro-6-deoxy-α-D-mannose 29 µM; evidence: experimental, PMID 10480878, 19053199. Note: Studies have shown that the equilibrium of this reaction strongly favors production of GDP-L-fucose and NADP+ [PMID 19053199].
11. GDP-4-dehydro-6-L-deoxygalactose + NADPH + H+ => GDP-β-L-fucose + NADP+ (EC 1; FCLREDUCT-RXN)
   part of the overall reaction H+ + NADPH + GDP-4-dehydro-6-deoxy-α-D-mannose => GDP-β-L-fucose + NADP+
   enzyme: GDP-L-fucose synthase, encoded by fcl (b2052); inhibited by GDP-β-L-fucose (competitive), GDP (competitive), NADP+ (competitive); Km NADPH 9 µM, GDP-4-dehydro-6-deoxy-α-D-mannose 29 µM; evidence: experimental, PMID 10480878, 19053199. Note: Studies have shown that the equilibrium of this reaction strongly favors production of GDP-L-fucose and NADP+ [PMID 19053199].

Genes (11): pgm, galU, ugd, galE, pgi, kduI, manA, cpsG, cpsB, gmd, fcl

Identifier: COLANSYN-PWY
Pathway class: Carbohydrates Biosynthesis
Sub-pathways: UDP-α-D-glucose biosynthesis; UDP-α-D-galactose biosynthesis; UDP-α-D-glucuronate biosynthesis (from UDP-glucose); GDP-mannose biosynthesis; GDP-L-fucose biosynthesis I (from GDP-D-mannose)
Linked pathways: α-D-mannopyranose 6-phosphate -> D-mannose PTS permease; β-D-fructofuranose 6-phosphate -> D-fructofuranose PTS permease
Evidence: experimental
References: PMID 16756484

Summary:
Colanic acid, also known as the M antigen, is an extracellular polysaccharide found in Enterobacteriaceae. It is a polyanionic heteropolysaccharide containing a repeat unit with D-glucose, L-fucose, D-galactose, and D-glucuronate sugars that are nonstoichiometrically decorated with O-acetyl and pyruvate side chains [PMID 4902806, 4941627]. The sugars need to be activated in the form of nucleotide sugars (UDP-α-D-glucose, GDP-β-L-fucose, UDP-α-D-galactose and UDP-α-D-glucuronate, respectively) prior to their assembly [PMID 8759852, 8763957].

The colanic acid polysaccharide repeat is assembled on the membrane lipid di-trans,octa-cis-undecaprenyl phosphate by a series of glycosyl transferases on the cytoplasmic face of the inner membrane, after which the single repeat is flipped to the periplasmic side and polymerized by the Wzy-dependent pathway (reviewed in [PMID 12045108] and [PMID 16756484]). Subsequently, the polymer is believed to be cleaved from the all-trans-dodecaprenyl diphosphate anchor, transported across the periplasm, and excreted into the extracellular space, although this process is not well understood.

Colanic acid biosynthesis has been linked to a cluster of 19 genes, which were named wca [PMID 8759852, 8763957]. This gene cluster is tightly regulated by a complex signal transduction cascade governed by the rcs (regulator of capsule synthesis) phosphorelay system [PMID 3888955, 16153174].
